OptFlux repository model iHZ565: Valine, Leucine and Isoleucine Biosynthesis
Organism: Sinorhizobium meliloti 1021
18 reactions and 24 genes.

1. 3-isopropylmalate dehydrogenase reversible (IPMDr), EC 1.1.1.85
   3-Carboxy-2-hydroxy-4-methylpentanoate + Nicotinamide adenine dinucleotide <-> 3-Carboxy-4-methyl-2-oxopentanoate + H+ + Nicotinamide adenine dinucleotide - reduced  (cytosol)
   Genes: SMc04405

2. 2-Oxo-4-methyl-3-carboxypentanoate decarboxylation (OMCDC), EC 1.1.1.85
   3-Carboxy-4-methyl-2-oxopentanoate + H+ -> 4-Methyl-2-oxopentanoate + CO2  (cytosol)
   Genes: none (spontaneous)

3. leucine transaminase (irreversible) (LEUTAi), EC 2.6.1.42
   4-Methyl-2-oxopentanoate + L-Glutamate -> 2-Oxoglutarate + L-Leucine  (cytosol)
   Genes: (SMc00042) or (SMc02896)

4. Leucyl-tRNA synthetase (LEUTRS), EC 6.1.1.4
   ATP + L-Leucine + tRNA(Leu) -> AMP + L-Leucyl-tRNA(Leu) + Diphosphate  (cytosol)
   Genes: SMc02804

5. ketol-acid reductoisomerase (2,3-dihydroxy-3-methylbutanoate) (KARA1), EC 1.1.1.86
   (R)-2,3-Dihydroxy-3-methylbutanoate + Nicotinamide adenine dinucleotide phosphate <-> (S)-2-Acetolactate + H+ + Nicotinamide adenine dinucleotide phosphate - reduced  (cytosol)
   Genes: SMc04346

6. dihydroxy-acid dehydratase (2,3-dihydroxy-3-methylbutanoate) (DHAD1), EC 4.2.1.9
   (R)-2,3-Dihydroxy-3-methylbutanoate -> 3-Methyl-2-oxobutanoate + H2O  (cytosol)
   Genes: (SM_b20115) or (SM_b20890) or (SMa0235) or (SMc00884) or (SMc04045) or (SMc04144)

7. 2-isopropylmalate synthase (IPPS), EC 2.3.3.13
   3-Methyl-2-oxobutanoate + Acetyl-CoA + H2O -> 3-Carboxy-3-hydroxy-4-methylpentanoate + Coenzyme A + H+  (cytosol)
   Genes: SMc02717

8. 2-isopropylmalate hydratase (IPPMIb), EC 4.2.1.33
   2-Isopropylmaleate + H2O <-> 3-Carboxy-3-hydroxy-4-methylpentanoate  (cytosol)
   Genes: (SMc03795) and (SMc03823)

9. valine transaminase (VALTAi), EC 2.6.1.42
   3-Methyl-2-oxobutanoate + L-Glutamate -> 2-Oxoglutarate + L-Valine  (cytosol)
   Genes: (SMc00042) or (SMc02896)

10. Valyl-tRNA synthetase (VALTRS), EC 6.1.1.9
   ATP + tRNA(Val) + L-Valine -> AMP + Diphosphate + L-Valyl-tRNA(Val)  (cytosol)
   Genes: SMc02080

11. 3-isopropylmalate dehydratase (IPPMIa), EC 4.2.1.33
   3-Carboxy-2-hydroxy-4-methylpentanoate <-> 2-Isopropylmaleate + H2O  (cytosol)
   Genes: (SMc03795) and (SMc03823)

12. isoleucine transaminase (ILETAi), EC 2.6.1.42
   (S)-3-Methyl-2-oxopentanoate + L-Glutamate -> 2-Oxoglutarate + L-Isoleucine  (cytosol)
   Genes: (SMc00042) or (SMc02896)

13. Isoleucyl-tRNA synthetase (ILETRS), EC 6.1.1.5
   ATP + L-Isoleucine + tRNA(Ile) -> AMP + L-Isoleucyl-tRNA(Ile) + Diphosphate  (cytosol)
   Genes: SMc00908

14. acetolactate synthase (ACLS_b), EC 2.2.1.6
   Hydroxy ethyl Thiamin diphosphate + Pyruvate -> (S)-2-Acetolactate + Thiamine diphosphate  (cytosol)
   Genes: (SMc01430) and (SMc01431)

15. acetolactate synthase (ACLS_a), EC 1.2.4.1
   H+ + Pyruvate + Thiamine diphosphate -> CO2 + Hydroxy ethyl Thiamin diphosphate  (cytosol)
   Genes: ((SMc01030) and (SMc01031)) or (SMa0958) or (SMa2211) or ((SMc01430) and (SMc01431)) or (SMc02263) or (SMc04455)

16. Isoleucine biosynthesi step i (ilvg), EC 2.2.1.6
   2-Oxobutanoate + Hydroxy ethyl Thiamin diphosphate -> (S)-2-Aceto-2-hydroxybutanoate + Thiamine diphosphate  (cytosol)
   Genes: (SMc01430) and (SMc01431)

17. ketol-acid reductoisomerase (2-Acetolactate) (KARA2), EC 1.1.1.86
   (S)-2-Aceto-2-hydroxybutanoate + H+ + Nicotinamide adenine dinucleotide phosphate - reduced <-> (R)-2,3-Dihydroxy-3-methylpentanoate + Nicotinamide adenine dinucleotide phosphate  (cytosol)
   Genes: SMc04346

18. Dihydroxy-acid dehydratase (2,3-dihydroxy-3-methylpentanoate) (DHAD2), EC 4.2.1.9
   (R)-2,3-Dihydroxy-3-methylpentanoate -> (S)-3-Methyl-2-oxopentanoate + H2O  (cytosol)
   Genes: (SM_b20115) or (SM_b20890) or (SMa0235) or (SMc00884) or (SMc04045) or (SMc04144)